Curated chemical-gene interactions, Comparative Toxicogenomics Database (part 14 of 14)
Organism: Mus musculus

- PPARA protein affects the reaction [the compound results in increased expression of SIAH1A mRNA] (PMID 21318169)
- PPARA protein affects the reaction [the compound results in increased expression of SIAH2 mRNA] (PMID 21318169)
- PPARA protein affects the reaction [the compound results in increased expression of SLC25A20 mRNA] (PMID 15777286)
- PPARA protein affects the reaction [the compound results in increased expression of SLC27A2 mRNA] (PMID 15777286)
- PPARA protein affects the reaction [the compound results in increased expression of SOCS3 mRNA] (PMID 21318169)
- PPARA protein affects the reaction [the compound results in increased expression of SRXN1 mRNA] (PMID 16221962)
- PPARA protein affects the reaction [the compound results in increased expression of STIP1 mRNA] (PMID 21318169)
- PPARA protein affects the reaction [the compound results in increased expression of STUB1 mRNA] (PMID 21318169)
- PPARA protein affects the reaction [the compound results in increased expression of TACC3 mRNA] (PMID 21318169)
- PPARA protein affects the reaction [the compound results in increased expression of TBL1XR1 mRNA] (PMID 21318169)
- PPARA protein affects the reaction [the compound results in increased expression of THAP12 mRNA] (PMID 21318169)
- PPARA protein affects the reaction [the compound results in increased expression of TOR1A mRNA] (PMID 21318169)
- PPARA protein affects the reaction [the compound results in increased expression of TOR1B mRNA] (PMID 21318169)
- PPARA protein affects the reaction [the compound results in increased expression of TOR3A mRNA] (PMID 21318169)
- PPARA protein affects the reaction [the compound results in increased expression of TTC9 mRNA] (PMID 21318169)
- PPARA protein affects the reaction [the compound results in increased expression of TULP4 mRNA] (PMID 21318169)
- PPARA protein affects the reaction [the compound results in increased expression of UBE2C mRNA] (PMID 21318169)
- PPARA protein affects the reaction [the compound results in increased expression of UBE2D1 mRNA] (PMID 21318169)
- PPARA protein affects the reaction [the compound results in increased expression of UBE2E2 mRNA] (PMID 21318169)
- PPARA protein affects the reaction [the compound results in increased expression of UBE2H mRNA] (PMID 21318169)
- PPARA protein affects the reaction [the compound results in increased expression of UBE2L6 mRNA] (PMID 21318169)
- PPARA protein affects the reaction [the compound results in increased expression of UBE2S mRNA] (PMID 21318169)
- PPARA protein affects the reaction [the compound results in increased expression of UBE2V2 mRNA] (PMID 21318169)
- PPARA protein affects the reaction [the compound results in increased expression of UBE4B mRNA] (PMID 21318169)
- PPARA protein affects the reaction [the compound results in increased expression of UBR7 mRNA] (PMID 21318169)
- PPARA protein affects the reaction [the compound results in increased expression of UCP2 protein] (PMID 16306367)
- PPARA protein affects the reaction [the compound results in increased expression of UCP3] (PMID 10342807)
- PPARA protein affects the reaction [the compound results in increased expression of UCP3 protein] (PMID 16306367)
- PPARA protein affects the reaction [the compound results in increased expression of URM1 mRNA] (PMID 21318169)
- PPARA protein affects the reaction [the compound results in increased expression of USP10 mRNA] (PMID 21318169)
- PPARA protein affects the reaction [the compound results in increased expression of USP14 mRNA] (PMID 21318169)
- PPARA protein affects the reaction [the compound results in increased expression of USP1 mRNA] (PMID 21318169)
- PPARA protein affects the reaction [the compound results in increased expression of USP20 mRNA] (PMID 21318169)
- PPARA protein affects the reaction [the compound results in increased expression of USP22 mRNA] (PMID 21318169)
- PPARA protein affects the reaction [the compound results in increased expression of USP38 mRNA] (PMID 21318169)
- PPARA protein affects the reaction [the compound results in increased expression of USP40 mRNA] (PMID 21318169)
- PPARA protein affects the reaction [the compound results in increased expression of USP5 mRNA] (PMID 21318169)
- PPARA protein affects the reaction [the compound results in increased expression of USPL1 mRNA] (PMID 21318169)
- PPARA protein affects the reaction [the compound results in increased expression of WSB2 mRNA] (PMID 21318169)
- PPARA protein affects the susceptibility to the compound (PMID 15375163, 17210446, 17371993)
- [PPARA protein affects the susceptibility to the compound] which affects the expression of RNF111 mRNA (PMID 21318169)
- [PPARA protein affects the susceptibility to the compound] which affects the expression of RNF125 mRNA (PMID 21318169)
- [PPARA protein affects the susceptibility to the compound] which affects the expression of USP2 mRNA (PMID 21318169)
- PPARA protein inhibits the reaction [the compound results in increased expression of PSMB9 mRNA] (PMID 18467677)
- PPARA protein inhibits the reaction [the compound results in increased expression of RBP1 mRNA] (PMID 17950772)
- PPARA protein promotes the reaction [the compound results in decreased abundance of Glucose] (PMID 20059764)
- PPARA protein promotes the reaction [the compound results in decreased abundance of Triglycerides] (PMID 20059764)
- PPARA protein promotes the reaction [the compound results in decreased expression of PPP1R15A mRNA] (PMID 20059764)
- PPARA protein promotes the reaction [the compound results in decreased expression of PRKCZ mRNA] (PMID 20059764)
- PPARA protein promotes the reaction [the compound results in decreased expression of PROC mRNA] (PMID 17950772)
- PPARA protein promotes the reaction [the compound results in decreased expression of PSMB10 mRNA] (PMID 18467677)
- PPARA protein promotes the reaction [the compound results in decreased expression of PSMB8 mRNA] (PMID 17950772, 18467677, 20059764)
- PPARA protein promotes the reaction [the compound results in decreased expression of PSMB9 mRNA] (PMID 20059764)
- PPARA protein promotes the reaction [the compound results in decreased expression of RAB4A mRNA] (PMID 20059764)
- PPARA protein promotes the reaction [the compound results in decreased expression of RASA3 mRNA] (PMID 20059764)
- PPARA protein promotes the reaction [the compound results in decreased expression of RASGRF1 mRNA] (PMID 17950772)
- PPARA protein promotes the reaction [the compound results in decreased expression of RDH5 mRNA] (PMID 20059764)
- PPARA protein promotes the reaction [the compound results in decreased expression of REN1 mRNA] (PMID 20059764)
- PPARA protein promotes the reaction [the compound results in decreased expression of RGS16 mRNA] (PMID 20059764)
- PPARA protein promotes the reaction [the compound results in decreased expression of RNF2 mRNA] (PMID 20059764)
- PPARA protein promotes the reaction [the compound results in decreased expression of SAA1 mRNA] (PMID 17950772, 20059764)
- PPARA protein promotes the reaction [the compound results in decreased expression of SAA2 mRNA] (PMID 20059764)
- PPARA protein promotes the reaction [the compound results in decreased expression of SAA3 mRNA] (PMID 18467677)
- PPARA protein promotes the reaction [the compound results in decreased expression of SAA4 mRNA] (PMID 20059764)
- PPARA protein promotes the reaction [the compound results in decreased expression of SAA-PS mRNA] (PMID 20059764)
- PPARA protein promotes the reaction [the compound results in decreased expression of SCNN1A mRNA] (PMID 17950772)
- PPARA protein promotes the reaction [the compound results in decreased expression of SDC2 mRNA] (PMID 20059764)
- PPARA protein promotes the reaction [the compound results in decreased expression of SELP mRNA] (PMID 20059764)
- PPARA protein promotes the reaction [the compound results in decreased expression of SEMA4A mRNA] (PMID 20059764)
- PPARA protein promotes the reaction [the compound results in decreased expression of SERPINA1A mRNA] (PMID 17950772)
- PPARA protein promotes the reaction [the compound results in decreased expression of SERPINA1 mRNA] (PMID 18467677)
- PPARA protein promotes the reaction [the compound results in decreased expression of SERPINA3C mRNA] (PMID 20059764)
- PPARA protein promotes the reaction [the compound results in decreased expression of SERPINA3K mRNA] (PMID 19850644, 20059764)
- PPARA protein promotes the reaction [the compound results in decreased expression of SERPINA3M mRNA] (PMID 20059764)
- PPARA protein promotes the reaction [the compound results in decreased expression of SERPINA3N mRNA] (PMID 20059764)
- PPARA protein promotes the reaction [the compound results in decreased expression of SERPINA6 mRNA] (PMID 20059764)
- PPARA protein promotes the reaction [the compound results in decreased expression of SERPINF2 mRNA] (PMID 17950772, 20059764)
- PPARA protein promotes the reaction [the compound results in decreased expression of SLC22A7 mRNA] (PMID 19850644)
- PPARA protein promotes the reaction [the compound results in decreased expression of SLC37A4 mRNA] (PMID 20059764)
- PPARA protein promotes the reaction [the compound results in decreased expression of SLC3A1 mRNA] (PMID 20059764)
- PPARA protein promotes the reaction [the compound results in decreased expression of SLCO1A4 mRNA] (PMID 19850644)
- PPARA protein promotes the reaction [the compound results in decreased expression of SMAD7 mRNA] (PMID 20059764)
- PPARA protein promotes the reaction [the compound results in decreased expression of SMPD1 mRNA] (PMID 20059764)
- PPARA protein promotes the reaction [the compound results in decreased expression of SNCB mRNA] (PMID 17950772)
- PPARA protein promotes the reaction [the compound results in decreased expression of SOCS2 mRNA] (PMID 20059764)
- PPARA protein promotes the reaction [the compound results in decreased expression of SPRR3 mRNA] (PMID 20059764)
- PPARA protein promotes the reaction [the compound results in decreased expression of SPTBN4 mRNA] (PMID 17950772)
- PPARA protein promotes the reaction [the compound results in decreased expression of STAT6 mRNA] (PMID 20059764)
- PPARA protein promotes the reaction [the compound results in decreased expression of STEAP4 mRNA] (PMID 19850644)
- PPARA protein promotes the reaction [the compound results in decreased expression of STS mRNA] (PMID 20059764)
- PPARA protein promotes the reaction [the compound results in decreased expression of SULT1A1 mRNA] (PMID 20059764)
- PPARA protein promotes the reaction [the compound results in decreased expression of SULT1B1 mRNA] (PMID 20059764)
- PPARA protein promotes the reaction [the compound results in decreased expression of SULT5A1 mRNA] (PMID 20059764)
- PPARA protein promotes the reaction [the compound results in decreased expression of TCEAL9 mRNA] (PMID 20059764)
- PPARA protein promotes the reaction [the compound results in decreased expression of TGFB1 mRNA] (PMID 20059764)
- PPARA protein promotes the reaction [the compound results in decreased expression of THRB mRNA] (PMID 17950772)
- PPARA protein promotes the reaction [the compound results in decreased expression of THRSP mRNA] (PMID 20059764)
- PPARA protein promotes the reaction [the compound results in decreased expression of TLE4 mRNA] (PMID 20059764)
- PPARA protein promotes the reaction [the compound results in decreased expression of TNFSF8 mRNA] (PMID 17950772)
- PPARA protein promotes the reaction [the compound results in decreased expression of TPGS1 mRNA] (PMID 17950772)
- PPARA protein promotes the reaction [the compound results in decreased expression of TRAF6 mRNA] (PMID 17950772)
- PPARA protein promotes the reaction [the compound results in decreased expression of TRBV14 mRNA] (PMID 17950772)
- PPARA protein promotes the reaction [the compound results in decreased expression of TRPV3 mRNA] (PMID 17950772)
- PPARA protein promotes the reaction [the compound results in decreased expression of TSC22D1 mRNA] (PMID 19850644)
- PPARA protein promotes the reaction [the compound results in decreased expression of TSKU mRNA] (PMID 19850644)
- PPARA protein promotes the reaction [the compound results in decreased expression of TTR mRNA] (PMID 20059764)
- PPARA protein promotes the reaction [the compound results in decreased expression of UGT2B17 mRNA] (PMID 18467677)
- PPARA protein promotes the reaction [the compound results in decreased expression of UPF2 mRNA] (PMID 17950772)
- PPARA protein promotes the reaction [the compound results in decreased expression of VAMP2 mRNA] (PMID 17950772)
- PPARA protein promotes the reaction [the compound results in decreased expression of WFS1 mRNA] (PMID 20059764)
- PPARA protein promotes the reaction [the compound results in decreased expression of WSB1 mRNA] (PMID 20059764)
- PPARA protein promotes the reaction [the compound results in decreased expression of ZAP70 mRNA] (PMID 20059764)
- PPARA protein promotes the reaction [the compound results in decreased expression of ZMPSTE24 mRNA] (PMID 17950772)
- PPARA protein promotes the reaction [the compound results in increased expression of PPIC mRNA] (PMID 20059764)
- PPARA protein promotes the reaction [the compound results in increased expression of PRC1 mRNA] (PMID 17950772)
- PPARA protein promotes the reaction [the compound results in increased expression of PRIM1 mRNA] (PMID 17950772)
- PPARA protein promotes the reaction [the compound results in increased expression of PRKDC mRNA] (PMID 17950772, 20059764)
- PPARA protein promotes the reaction [the compound results in increased expression of PSMA1 mRNA] (PMID 18467677)
- PPARA protein promotes the reaction [the compound results in increased expression of PSMA5 mRNA] (PMID 18467677)
- PPARA protein promotes the reaction [the compound results in increased expression of PSMB4 mRNA] (PMID 18467677)
- PPARA protein promotes the reaction [the compound results in increased expression of PSMB5 mRNA] (PMID 17950772, 20059764)
- PPARA protein promotes the reaction [the compound results in increased expression of PSMB6 mRNA] (PMID 18467677)
- PPARA protein promotes the reaction [the compound results in increased expression of PSMD14 mRNA] (PMID 20059764)
- PPARA protein promotes the reaction [the compound results in increased expression of PSMD4 mRNA] (PMID 20059764)
- PPARA protein promotes the reaction [the compound results in increased expression of PXMP4 mRNA] (PMID 18467677)
- PPARA protein promotes the reaction [the compound results in increased expression of PYCR2 mRNA] (PMID 17950772)
- PPARA protein promotes the reaction [the compound results in increased expression of RAB9 mRNA] (PMID 20059764)
- PPARA protein promotes the reaction [the compound results in increased expression of RACGAP1 mRNA] (PMID 17950772)
- PPARA protein promotes the reaction [the compound results in increased expression of RAD51B mRNA] (PMID 17950772, 20059764)
- PPARA protein promotes the reaction [the compound results in increased expression of RAD51 mRNA] (PMID 17950772)
- PPARA protein promotes the reaction [the compound results in increased expression of RAET1C mRNA] (PMID 20059764)
- PPARA protein promotes the reaction [the compound results in increased expression of RBL1 mRNA] (PMID 17950772)
- PPARA protein promotes the reaction [the compound results in increased expression of RDH16 mRNA] (PMID 20059764)
- PPARA protein promotes the reaction [the compound results in increased expression of RFC3 mRNA] (PMID 17950772)
- PPARA protein promotes the reaction [the compound results in increased expression of RPA2 mRNA] (PMID 17950772)
- PPARA protein promotes the reaction [the compound results in increased expression of RRM1 mRNA] (PMID 17950772)
- PPARA protein promotes the reaction [the compound results in increased expression of RUVBL1 mRNA] (PMID 17950772)
- PPARA protein promotes the reaction [the compound results in increased expression of S100A10 mRNA] (PMID 20059764)
- PPARA protein promotes the reaction [the compound results in increased expression of SC5D mRNA] (PMID 20059764)
- PPARA protein promotes the reaction [the compound results in increased expression of SCD1 mRNA] (PMID 17950772, 20059764)
- PPARA protein promotes the reaction [the compound results in increased expression of SCD2 mRNA] (PMID 17950772)
- PPARA protein promotes the reaction [the compound results in increased expression of SCGB1B27 mRNA] (PMID 20059764)
- PPARA protein promotes the reaction [the compound results in increased expression of SGO1 mRNA] (PMID 17950772)
- PPARA protein promotes the reaction [the compound results in increased expression of SIGMAR1 mRNA] (PMID 20059764)
- PPARA protein promotes the reaction [the compound results in increased expression of SLC16A1 mRNA] (PMID 20059764)
- PPARA protein promotes the reaction [the compound results in increased expression of SLC16A7 mRNA] (PMID 20059764)
- PPARA protein promotes the reaction [the compound results in increased expression of SLC1A4 mRNA] (PMID 20059764)
- PPARA protein promotes the reaction [the compound results in increased expression of SLC22A5 mRNA] (PMID 20059764)
- PPARA protein promotes the reaction [the compound results in increased expression of SLC25A20 mRNA] (PMID 18467677, 19577614, 20059764)
- PPARA protein promotes the reaction [the compound results in increased expression of SLC25A4 mRNA] (PMID 20059764)
- PPARA protein promotes the reaction [the compound results in increased expression of SLC27A1 mRNA] (PMID 18467677, 20059764)
- PPARA protein promotes the reaction [the compound results in increased expression of SLC27A4 mRNA] (PMID 18467677, 20059764)
- PPARA protein promotes the reaction [the compound results in increased expression of SLC44A4 mRNA] (PMID 20059764)
- PPARA protein promotes the reaction [the compound results in increased expression of SMC2 mRNA] (PMID 17950772)
- PPARA protein promotes the reaction [the compound results in increased expression of SMC4 mRNA] (PMID 17950772)
- PPARA protein promotes the reaction [the compound results in increased expression of SMO mRNA] (PMID 17950772)
- PPARA protein promotes the reaction [the compound results in increased expression of SPAG5 mRNA] (PMID 17950772)
- PPARA protein promotes the reaction [the compound results in increased expression of SPRR2D mRNA] (PMID 20059764)
- PPARA protein promotes the reaction [the compound results in increased expression of SQLE mRNA] (PMID 18467677, 20059764)
- PPARA protein promotes the reaction [the compound results in increased expression of SRXN1 mRNA] (PMID 20059764)
- PPARA protein promotes the reaction [the compound results in increased expression of STIL mRNA] (PMID 20059764)
- PPARA protein promotes the reaction [the compound results in increased expression of STMN1 mRNA] (PMID 17950772)
- PPARA protein promotes the reaction [the compound results in increased expression of TACC3 mRNA] (PMID 17950772)
- PPARA protein promotes the reaction [the compound results in increased expression of TALDO1 mRNA] (PMID 20059764)
- PPARA protein promotes the reaction [the compound results in increased expression of TFDP1 mRNA] (PMID 17950772)
- PPARA protein promotes the reaction [the compound results in increased expression of TFPI2 mRNA] (PMID 20059764)
- PPARA protein promotes the reaction [the compound results in increased expression of TGOLN2 mRNA] (PMID 20059764)
- PPARA protein promotes the reaction [the compound results in increased expression of THNSL1 mRNA] (PMID 17950772)
- PPARA protein promotes the reaction [the compound results in increased expression of TIMELESS mRNA] (PMID 17950772)
- PPARA protein promotes the reaction [the compound results in increased expression of TOR3A mRNA] (PMID 17950772)
- PPARA protein promotes the reaction [the compound results in increased expression of TRPV2 mRNA] (PMID 20059764)
- PPARA protein promotes the reaction [the compound results in increased expression of TUBA3B mRNA] (PMID 20059764)
- PPARA protein promotes the reaction [the compound results in increased expression of TWIST2 mRNA] (PMID 20059764)
- PPARA protein promotes the reaction [the compound results in increased expression of UCK1 mRNA] (PMID 20059764)
- PPARA protein promotes the reaction [the compound results in increased expression of UCP3 mRNA] (PMID 17950772)
- PPARA protein promotes the reaction [the compound results in increased expression of UHRF1 mRNA] (PMID 17950772)
- PPARA protein promotes the reaction [the compound results in increased expression of VEGFB mRNA] (PMID 17950772, 20059764)
- PPARA protein promotes the reaction [the compound results in increased expression of VLDLR mRNA] (PMID 17950772)
- PPARA protein promotes the reaction [the compound results in increased expression of VNN1 mRNA] (PMID 20059764)
- PPARA protein promotes the reaction [the compound results in increased expression of VNN3 mRNA] (PMID 20059764)
- PPARA protein promotes the reaction [the compound results in increased expression of XDH mRNA] (PMID 20059764)
- PPARA protein results in increased susceptibility to the compound (PMID 12034374)
- PPARA results in increased susceptibility to the compound (PMID 20637823)
- PPARGC1B protein inhibits the reaction [the compound results in increased expression of PPARA mRNA] (PMID 17932310)
- RXRA protein promotes the reaction [the compound results in increased activity of PPARA protein] (PMID 8700121)
- the compound results in increased activity of [PPARD protein co-treated with RXRA protein] (PMID 8700121)
- the compound results in increased activity of [PPARG protein co-treated with RXRA protein] (PMID 8700121)
- the compound promotes the reaction [PPARGC1B protein results in decreased expression of PPARGC1A mRNA] (PMID 17932310)
- Dexamethasone inhibits the reaction [the compound results in increased expression of PTGS2 mRNA] (PMID 9013627)
- the compound inhibits the reaction [Lipopolysaccharides results in increased expression of PTGS2 mRNA] (PMID 21300114)
- MK-886 inhibits the reaction [the compound results in decreased phosphorylation of RELA protein] (PMID 17371993)
- the compound results in increased localization of and results in increased activity of RELA protein (PMID 20131406)
- RXRA protein inhibits the reaction [the compound results in decreased expression of SLCO1A1 mRNA] (PMID 19176532)
- RXRA protein promotes the reaction [the compound results in decreased expression of WEE1 protein] (PMID 19176532)
- RXRA protein promotes the reaction [the compound results in increased abundance of Bile Acids and Salts] (PMID 19176532)
- RXRA protein results in increased susceptibility to the compound (PMID 19176532)
- the compound inhibits the reaction [1-Naphthylisothiocyanate results in increased expression of SAA1 mRNA] (PMID 27853831)
- the compound inhibits the reaction [1-Naphthylisothiocyanate results in increased expression of SAA2 mRNA] (PMID 27853831)
- the compound inhibits the reaction [[Methionine deficiency co-treated with Choline deficiency] results in increased expression of SERPINE1 mRNA] (PMID 19593819)
- the compound inhibits the reaction [Ethanol results in increased expression of SREBF1 mRNA] (PMID 18620774)
- the compound inhibits the reaction [[Methionine deficiency co-treated with Choline deficiency] results in increased expression of SREBF1 mRNA] (PMID 19593819)
- the compound inhibits the reaction [1-Naphthylisothiocyanate results in increased phosphorylation of STAT3 protein] (PMID 27853831)
- the compound inhibits the reaction [[Methionine deficiency co-treated with Choline deficiency] results in increased expression of TIMP1 mRNA] (PMID 19593819)
- [Picryl Chloride co-treated with the compound] results in decreased expression of TNF protein (PMID 17371993)
- the compound inhibits the reaction [Bleomycin results in increased expression of TNF protein] (PMID 16317386)
- the compound inhibits the reaction [Cisplatin results in increased expression of TNF mRNA] (PMID 15814532)
- the compound inhibits the reaction [Cisplatin results in increased expression of TNF protein] (PMID 15814532)
- the compound inhibits the reaction [Lipopolysaccharides results in increased expression of TNF mRNA] (PMID 21300114)
- the compound inhibits the reaction [Lipopolysaccharides results in increased secretion of TNF protein] (PMID 15968640)
- the compound inhibits the reaction [Palmitates results in increased expression of TNF mRNA] (PMID 18356826)
- the compound inhibits the reaction [Palmitates results in increased expression of TNF protein] (PMID 18356826)
- etomoxir promotes the reaction [the compound results in increased expression of UCP2 protein] (PMID 16306367)
- [the compound co-treated with Rosiglitazone] results in increased expression of UCP2 mRNA (PMID 16306350)
- [the compound co-treated with etomoxir] results in increased expression of UCP3 protein (PMID 16306367)
- the compound inhibits the reaction [Cisplatin results in increased expression of VCAM1 mRNA] (PMID 15814532)
- the compound inhibits the reaction [Lipopolysaccharides results in increased expression of VCAM1 mRNA] (PMID 21300114)
- XPA protein affects the susceptibility to the compound (PMID 23153559)
- XPC protein affects the susceptibility to the compound (PMID 23153559)
- the compound deficiency inhibits the reaction [the compound results in increased expression of and affects the localization of YAP1 protein] (PMID 38734220)
- the compound results in increased expression of and affects the localization of YAP1 protein (PMID 38734220)

Effects on cell and tissue processes:
- NFKB1 affects the reaction [[the compound co-treated with Diethylnitrosamine] results in increased apoptotic process], in Hepatocytes (PMID 16434500)
- [the compound co-treated with Diethylnitrosamine] results in increased apoptotic process, in Hepatocytes (PMID 16434500)
- Dexamethasone inhibits the reaction [the compound results in increased cell population proliferation], in Liver, Hepatocytes (PMID 11162775)
- NFKB1 affects the reaction [[the compound co-treated with Diethylnitrosamine] results in increased cell population proliferation], in Hepatocytes (PMID 16434500)
- [the compound co-treated with Diethylnitrosamine] results in increased cell population proliferation, in Hepatocytes (PMID 16434500)
- the compound deficiency inhibits the reaction [[the compound results in increased cell population proliferation] which results in increased expression of MKI67 protein], in Hepatocytes (PMID 38734220)
- the compound results in decreased cell population proliferation, in Epidermis (PMID 10951269)
- the compound results in increased cell population proliferation, in Liver, Hepatocytes (PMID 11162775, 23626729)
- the compound results in increased cell population proliferation, in Hepatocytes (PMID 38734220)
- [the compound results in increased cell population proliferation] which results in increased expression of MKI67 protein, in Hepatocytes (PMID 38734220)
- Pregnenolone Carbonitrile promotes the reaction [the compound results in increased cell population proliferation], in Liver, Hepatocytes (PMID 23626729)
- the compound inhibits the reaction [1-Naphthylisothiocyanate results in increased L-aspartate:2-oxoglutarate aminotransferase activity], in Serum (PMID 27853831)
- PPARA protein affects the reaction [the compound inhibits the reaction [1-Naphthylisothiocyanate results in increased L-aspartate:2-oxoglutarate aminotransferase activity]], in Serum (PMID 27853831)
- the compound results in increased positive regulation of cell size, in Hepatocytes (PMID 28049043)
- PPARA gene mutant form inhibits the reaction [the compound results in increased positive regulation of cell size], in Hepatocytes (PMID 28049043)
- the compound deficiency inhibits the reaction [the compound results in increased positive regulation of cell volume], in Hepatocytes (PMID 38734220)
- the compound results in increased positive regulation of cell volume, in Hepatocytes (PMID 38734220)
- the compound inhibits the reaction [PNPLA2 gene mutant form results in increased positive regulation of NF-kappaB transcription factor activity], in Heart (PMID 25285770)
- the compound inhibits the reaction [PNPLA2 gene mutant form results in decreased positive regulation of proteasomal ubiquitin-dependent protein catabolic process], in Heart (PMID 25285770)
- the compound inhibits the reaction [PNPLA2 gene mutant form results in increased positive regulation of protein ubiquitination], in Heart (PMID 25285770)
- the compound inhibits the reaction [PNPLA2 gene mutant form results in increased positive regulation of superoxide anion generation], in Heart (PMID 25285770)

Compound: pirinixic acid (MeSH C006253)
